DCBLD2 (discoidin, CUB and LCCL domain containing 2)
Homo sapiens, PhosphoSitePlus regulatory sites

Protein type: Cell adhesion; Membrane protein, integral
UniProt: Q96PD2

Modified sites with a known effect (7):
- Y565 phosphorylation: KKKTEGTyDLPYWDR | function: molecular association, regulation | protein binding: CRKL (induced) | PMID 23770091
- Y621 phosphorylation: LQADSAEyAQPLVGG | function: molecular association, regulation | protein binding: CRKL (induced) | PMID 23770091
- Y655 phosphorylation: GYADLDPyNSPGQEV | function: molecular association, regulation | protein binding: CRKL (induced) | PMID 23770091
- Y666 phosphorylation: GQEVYHAyAEPLPIT | function: molecular association, regulation | protein binding: CRKL (induced) | PMID 23770091
- Y677 phosphorylation: LPITGPEyATPIIMD | function: molecular association, regulation | protein binding: CRKL (induced) | PMID 23770091
- Y732 phosphorylation: CSSAQAQyDTPKAGK | function: molecular association, regulation | protein binding: CRKL (induced) | PMID 23770091
- Y750 phosphorylation: PAPDELVyQVPQSTQ | function: molecular association, regulation | protein binding: CRKL (induced) | PMID 23770091
